Curated chemical-gene interactions, Comparative Toxicogenomics Database
Organism: Homo sapiens

Interactions in context:
- CFTR protein affects the export of the compound (PMID 14502435)
- 4,4'-Diisothiocyanostilbene-2,2'-Disulfonic Acid promotes the reaction [SLC5A5 protein results in increased uptake of the compound] (PMID 12541134)
- dysidenin inhibits the reaction [SLC5A5 protein results in increased uptake of the compound analog] (PMID 12488351)
- mibolerone promotes the reaction [SLC5A5 protein results in increased uptake of the compound] (PMID 14633711)
- Ouabain inhibits the reaction [SLC5A5 protein results in increased uptake of the compound] (PMID 12541134)
- perchlorate inhibits the reaction [mibolerone promotes the reaction [SLC5A5 protein results in increased uptake of the compound]] (PMID 14633711)
- perchlorate inhibits the reaction [SLC5A5 protein results in increased abundance of the compound] (PMID 15347726)
- perchlorate inhibits the reaction [SLC5A5 protein results in increased uptake of the compound] (PMID 12601449)
- perrhenate inhibits the reaction [SLC5A5 protein results in increased uptake of the compound analog] (PMID 12488351)
- potassium perchlorate inhibits the reaction [SLC5A5 protein results in increased uptake of the compound] (PMID 15522214, 17611400)
- SLC5A5 protein results in decreased export of the compound (PMID 15347726, 15522214)
- SLC5A5 protein results in increased abundance of the compound (PMID 15347726)
- SLC5A5 protein results in increased uptake of the compound (PMID 12488351, 12489024, 12541134)
- sodium bromide inhibits the reaction [SLC5A5 protein results in increased uptake of the compound analog] (PMID 12488351)
- sodium chlorate inhibits the reaction [SLC5A5 protein results in increased uptake of the compound analog] (PMID 12488351)
- the compound inhibits the reaction [SLC5A5 protein results in increased uptake of perrhenate analog] (PMID 12488351)
- the compound inhibits the reaction [SLC5A5 protein results in increased uptake of Sodium Pertechnetate Tc 99m] (PMID 12488351)
- sodium perchlorate inhibits the reaction [SLC5A5 protein results in increased uptake of the compound] (PMID 12489024, 12541134)
- sodium perchlorate inhibits the reaction [SLC5A5 protein results in increased uptake of the compound analog] (PMID 12488351)
- sodium thiocyanate inhibits the reaction [SLC5A5 protein results in increased uptake of the compound analog] (PMID 12488351)
- the compound inhibits the reaction [Methimazole results in decreased activity of TPO protein] (PMID 7626075)

Compound: Sodium Iodide (MeSH D012974)
